Text mining of the figure suggests these Homo sapiens genes: GRB2, FYN, LAT, LCK, PDK1, CBL, RASGRP1, ITK, BCL10, MALT1, CTLA4

Caption: Proteins appearing in turbot the transcriptome are represented in reddish color and absent proteins in grey color. PD-1: programmed cell death protein 1; CTLA4: cytotoxic T-lymphocyte-associated protein 4; CD45: cluster of differentiation antigen 45; CD8: cluster of differentiation antigen 8; CD4: cluster of differentiation antigen 4; CD3ε: cluster of differentiation antigen 3 epsilon chain; CD3γ: cluster of differentiation antigen 3 gamma chain; CD3δ: cluster of differentiation antigen 3 delta chain; Cd3ζ: cluster of differentiation antigen 3 zeta chain; TCRα: T cell receptor alpha chain; TCRβ: T cell receptor beta chain; CD40L: cluster of differentiation antigen 40 ligand; ICOS: inducible T-cell co-stimulator; CD28: cluster of differentiation antigen 28; SHP1: protein-tyrosine phosphatase-1; LCK: lymphocyte-specific protein tyrosine kinase; FYN: proto-oncogene tyrosine-protein kinase Fyn; LAT: linker for activation of T cells; GRB2: growth factor receptor-binding protein 2; SOS: son of sevenless; PI3K: phosphatidylinositol-4,5-bisphosphate 3-kinase; CBL: Casitas B-lineage lymphoma; ZAP70: zeta-chain (TCR) associated protein kinase; GADS: GRB2-related adaptor protein 2; PCL-γ1: phospholipase C gamma 1; PKCθ: protein kinase C theta; PDK1: pyruvate dehydrogenase kinase isoform 1; AKT: Rac serine/threonine-protein kinase; SLP-76: SH2 domain-containing leukocyte protein of 76 kDa; IKT: IL2-inducible T-cell kinase; RasGRP1: Ras guanyl-releasing protein 1; TAK1: TGF-beta activated kinase 1; CARMA1: caspase recruitment domain family, member 11; BCL-10: B cell lymphoma 10; MALT1: mucosa associated lymphoid tissue lymphoma translocation gene; COT: cancer Osaka thyroid oncogene; GSK-3β: glycogen synthase kinase 3 beta; NCK: NCK adaptor protein 1; VAV: vav guanine nucleotide exchange factor; Ras: GTPase HRas; MKK7: mitogen-activated protein kinase kinase 7; Dlgh1: disks large protein 1; NIK: NF-kappa-beta-inducing kinase; P38: p38 MAP kinase; PAK: p21-activated kinase 1; Rho/Cdc42: cell division control protein 42; Raf: Raf proto-oncogene serine/threonine-protein kinase; JNK2: c-Jun N-terminal kinase 2; IKKα: inhibitor of nuclear factor kappa-B kinase subunit alpha; IKKβ: inhibitor of nuclear factor kappa-B kinase subunit beta; IKKγ: inhibitor of nuclear factor kappa-B kinase subunit gamma; MEK2: mitogen-activated protein kinase kinase 2; IκB: NF-kappa-B inhibitor; NF-κB: nuclear factor NF-kappa-B; ERK: extracellular signal-regulated kinase; NFAT: nuclear factor of activated T-cells; AP1: activator protein-1.
Paper: High-Throughput Sequence Analysis of Turbot (Scophthalmus maximus) Transcriptome Using 454-Pyrosequencing for the Discovery of Antiviral Immune Genes. Patricia Pereiro, et al. PLoS One. 2012;7(5):e35369. PMC3356354, F10
Pathway figure: High-Throughput Sequence Analysis of Turbot (Scophthalmus maximus) Transcriptome Using 454-Pyrosequencing for the Discovery of Antiviral Immune Genes
